A glycan

## Properties
- Mass: 1566.4 (Cer)
- Composition: (Gal)4 (Glc)1 (GlcNAc)3 (LFuc)1 (Cer)1

The glycan described above: Monofucosyllactoisooctaosylceramide
KEGG glycan G10511
Also called: (Gal)4 (Glc)1 (GlcNAc)3 (LFuc)1 (Cer)1

## Cross-references
- GlyTouCan: G28261RX
- JCGGDB: JCGG-STR015374

## References
- Okada Y et al. Glycolipid antigens with blood group I and i specificities from human adult and umbilical cord erythrocytes. J Immunol 133:835-42 (1984) PMID:6203982
